Isatin
Oryctolagus cuniculus, Comparative Toxicogenomics Database, MeSH D007510

Interactions in context:
- DHRS11 protein results in increased reduction of Isatin (PMID 30926317)
